Organism: Saccharomyces cerevisiae S288C
Source: Saccharomyces Genome Database

Targets (30):
- RDN25-1, 25S ribosomal RNA: microarray RNA expression level
- REG2 (YBR050C), protein phosphatase regulator REG2: microarray RNA expression level
- PHO89 (YBR296C), Pho89p: microarray RNA expression level
- MAL33 (YBR297W), transcription factor MAL33: microarray RNA expression level
- YDL023C: microarray RNA expression level
- STP4 (YDL048C), Stp4p: microarray RNA expression level
- PPH3 (YDR075W), phosphoprotein phosphatase PP4 catalytic subunit PPH3: microarray RNA expression level
- HXT6 (YDR343C), hexose transporter HXT6: microarray RNA expression level
- HXT3 (YDR345C), hexose transporter HXT3: microarray RNA expression level
- APT2 (YDR441C), adenine phosphoribosyltransferase APT2: chromatin immunoprecipitation-chip
- YDR444W, putative hydrolase: microarray RNA expression level
- ESP1 (YGR098C), separase: microarray RNA expression level
- BTN2 (YGR142W), Btn2p: microarray RNA expression level
- MPC3 (YGR243W), mitochondrial pyruvate carrier: microarray RNA expression level
- AIM17 (YHL021C), Aim17p: microarray RNA expression level
- APL1 (YJR005W), Apl1p: microarray RNA expression level
- YLR162W, uncharacterized protein: microarray RNA expression level
- RRT15 (YLR162W-A), Rrt15p: microarray RNA expression level
- NCW2 (YLR194C), Ncw2p: microarray RNA expression level
- FRE1 (YLR214W), ferric/cupric-chelate reductase: microarray RNA expression level
- YMR085W, uncharacterized protein: microarray RNA expression level
- DDR48 (YMR173W), DNA damage-responsive protein 48: microarray RNA expression level
- YGP1 (YNL160W), Ygp1p: microarray RNA expression level
- AGA1 (YNR044W), Aga1p: microarray RNA expression level
- YOL014W, uncharacterized protein: microarray RNA expression level
- GAC1 (YOR178C), protein phosphatase regulator GAC1: chromatin immunoprecipitation-chip
- MBF1 (YOR298C-A), multiprotein-bridging factor 1: microarray RNA expression level
- ALD6 (YPL061W), aldehyde dehydrogenase (NADP(+)) ALD6: microarray RNA expression level
- ODC1 (YPL134C), mitochondrial 2-oxodicarboxylate carrier: microarray RNA expression level
- GDB1 (YPR184W), bifunctional 4-alpha-glucanotransferase/amylo-alpha-1,6-glucosidase: chromatin immunoprecipitation-chip

Regulator: MIG1
Regulator gene: YGL035C, transcription factor MIG1
